Ortholog: protein S100-A8
KEGG ortholog K21127
Symbol: S100A8

## Pathways
  Cornified envelope formation (map04382)
  IL-17 signaling pathway (map04657)

## Genes in model organisms
  Homo sapiens (human): S100A8
  Mus musculus (house mouse): S100a8
  Rattus norvegicus (rat): S100a8

## Cross-references
  TC: 8.A.81.1

## References
  Dorin JR et al. A clue to the basic defect in cystic fibrosis from cloning the CF antigen gene. Nature 326:614-7 (1987) PMID:3561500
